Causal activity model. Organism: Xenopus tropicalis.

1. activity of clk3 [PMID 34146908]
   is causally upstream of or within neural plate development [PMID 34146908]

2. activity of clk2 [PMID 34146908]
   is causally upstream of or within neural plate development [PMID 34146908]

3. activity of clk1 [PMID 34146908]
   is causally upstream of or within neural plate development [PMID 34146908]

Gene products: clk1, clk2, clk3

Model: clk3 in Xenopus neural plate development